Pathway figure: Analysis of the response mechanisms of Pinellia ternata to terahertz wave stresses using transcriptome and metabolic data
Paper: Analysis of the response mechanisms of Pinellia ternata to terahertz wave stresses using transcriptome and metabolic data. Dongdong Wang, et al. Front Plant Sci. 2023;14:1227507. PMC10522861, F7
Automatic matches of the figure's words to Homo sapiens gene names (unchecked): BIN2, EBF1, EBF2, CAT, TPM1

Caption: (A) Analysis of differential gene expression in the P. ternata growth pathway. (B) Analysis of differential gene expression in the cytokinin pathway. (C) Analysis of differential gene expression in the ethylene pathway. (D) Differential gene expression analysis of the rapeseed in lactone pathway. Asterisks indicate significant differences; ****P<0.0001.
